Subunit: ANK2
Organism: Homo sapiens

Complexes listed under this subunit:
- ANK2 x2 [PDB; PDB:5y4e, PDB:5y4f]